RHEA:27473: D-glycero-beta-D-manno-heptose-7-phosphate kinase

Enzyme classification: EC 2.7.1.167, D-glycero-beta-D-manno-heptose-7-phosphate kinase
Equation: D-glycero-beta-D-manno-heptose 7-phosphate + ATP = D-glycero-beta-D-manno-heptose 1,7-bisphosphate + ADP + H(+)
Participants:
- D-glycero-beta-D-manno-heptose 7-phosphate [D-glycero-β-D-manno-heptose 7-phosphate(2−)]: CHEBI:60204; formula C7H13O10P, charge -2; SMILES O=P([O-])([O-])OC[C@@H](O)[C@H]1O[C@@H](O)[C@@H](O)[C@@H](O)[C@@H]1O
- ATP [ATP(4−)]: CHEBI:30616; formula C10H12N5O13P3, charge -4; SMILES Nc1ncnc2c1ncn2[C@@H]1O[C@H](COP(=O)([O-])OP(=O)([O-])OP(=O)([O-])[O-])[C@@H](O)[C@H]1O
- D-glycero-beta-D-manno-heptose 1,7-bisphosphate [D-glycero-β-D-manno-heptose 1,7-bisphosphate(4−)]: CHEBI:60208; formula C7H12O13P2, charge -4; SMILES O=P([O-])([O-])OC[C@@H](O)[C@H]1O[C@@H](OP(=O)([O-])[O-])[C@@H](O)[C@@H](O)[C@@H]1O
- ADP [ADP(3−)]: CHEBI:456216; formula C10H12N5O10P2, charge -3; SMILES Nc1ncnc2c1ncn2[C@@H]1O[C@H](COP(=O)([O-])OP(=O)([O-])[O-])[C@@H](O)[C@H]1O
- H(+) [hydron]: CHEBI:15378; formula H, charge 1; SMILES [H+]
Reaction SMILES (left to right): [H][C@]1([C@H](O)COP(=O)([O-])[O-])O[C@@H](O)[C@@H](O)[C@@H](O)[C@@H]1O.NC1=NC=NC2=C1N=CN2[C@@H]1O[C@H](COP(=O)([O-])OP(=O)([O-])OP(=O)([O-])[O-])[C@@H](O)[C@H]1O>>[H][C@]1([C@H](O)COP(=O)([O-])[O-])O[C@@H](OP(=O)([O-])[O-])[C@@H](O)[C@@H](O)[C@@H]1O.NC1=NC=NC2=C1N=CN2[C@@H]1O[C@H](COP(=O)([O-])OP(=O)([O-])[O-])[C@@H](O)[C@H]1O.[H+]
Status: approved, chemically balanced.
Gene Ontology function: GO:0033785 heptose 7-phosphate kinase activity
Cross-references: EcoCyc RXN0-4341; MetaCyc RXN0-4341; KEGG R05646

Enzymes curated in Swiss-Prot (200 proteins, 200 organisms):
- Bordetella bronchiseptica (strain ATCC BAA-588 / NCTC 13252 / RB50) (Alcaligenes bronchisepticus): rfaE, D-beta-D-heptose 7-phosphate kinase (Q7WGU8; experimental; PMID:20050615)
- Escherichia coli (strain K12): hldE, Bifunctional protein HldE (P76658; experimental; PMID:11751812)
- Acidiphilium cryptum (strain JF-5): hldE, Bifunctional protein HldE (A5FVE7; by sequence model)
- Actinobacillus pleuropneumoniae (Haemophilus pleuropneumoniae): hldE, Bifunctional protein HldE (Q8GLU7)
- Actinobacillus pleuropneumoniae serotype 5b (strain L20): hldE, Bifunctional protein HldE (A3MZC0; by sequence model)
- Actinobacillus succinogenes (strain ATCC 55618 / DSM 22257 / CCUG 43843 / 130Z): hldE, Bifunctional protein HldE (A6VP06; by sequence model)
- Aeromonas hydrophila subsp. hydrophila (strain ATCC 7966 / DSM 30187 / BCRC 13018 / CCUG 14551 / JCM 1027 / KCTC 2358 / NCIMB 9240 / NCTC 8049): hldE, Bifunctional protein HldE (A0KPL4; by sequence model)
- Aeromonas salmonicida (strain A449): hldE, Bifunctional protein HldE (A4SIG6; by sequence model)
- Alcanivorax borkumensis (strain ATCC 700651 / DSM 11573 / NCIMB 13689 / SK2): hldE, Bifunctional protein HldE (Q0VM60; by sequence model)
- Aliarcobacter butzleri (strain RM4018) (Arcobacter butzleri): hldE, Bifunctional protein HldE (A8EVR4; by sequence model)
- Aliivibrio fischeri (strain ATCC 700601 / ES114) (Vibrio fischeri): hldE, Bifunctional protein HldE (Q5E2L7; by sequence model)
- Aliivibrio fischeri (strain MJ11) (Vibrio fischeri): hldE, Bifunctional protein HldE (B5FB67; by sequence model)
- Aliivibrio salmonicida (strain LFI1238) (Vibrio salmonicida (strain LFI1238)): hldE, Bifunctional protein HldE (B6ELZ7; by sequence model)
- Alkalilimnicola ehrlichii (strain ATCC BAA-1101 / DSM 17681 / MLHE-1): hldE, Bifunctional protein HldE (Q0A4T7; by sequence model)
- Azorhizobium caulinodans (strain ATCC 43989 / DSM 5975 / JCM 20966 / LMG 6465 / NBRC 14845 / NCIMB 13405 / ORS 571): hldE, Bifunctional protein HldE (A8I5B0; by sequence model)
- Azotobacter vinelandii (strain DJ / ATCC BAA-1303): hldE, Bifunctional protein HldE (C1DGT9; by sequence model)
- Blochmanniella floridana: hldE, Bifunctional protein HldE (Q7VQQ6; by sequence model)
- Blochmanniella pennsylvanica (strain BPEN): hldE, Bifunctional protein HldE (Q493X3; by sequence model)
- Bradyrhizobium diazoefficiens (strain JCM 10833 / BCRC 13528 / IAM 13628 / NBRC 14792 / USDA 110): hldE, Bifunctional protein HldE (Q89HR3; by sequence model)
- Bradyrhizobium sp. (strain BTAi1 / ATCC BAA-1182): hldE, Bifunctional protein HldE (A5EN78; by sequence model)
- Bradyrhizobium sp. (strain ORS 278): hldE, Bifunctional protein HldE (A4YYB6; by sequence model)
- Campylobacter concisus (strain 13826): hldE, Bifunctional protein HldE (A7ZE26; by sequence model)
- Campylobacter curvus (strain 525.92): hldE, Bifunctional protein HldE (A7GZF6; by sequence model)
- Campylobacter fetus subsp. fetus (strain 82-40): hldE, Bifunctional protein HldE (A0RQR9; by sequence model)
- Campylobacter jejuni (strain RM1221): hldE, Bifunctional protein HldE (Q5HTW1; by sequence model)
- Campylobacter jejuni subsp. doylei (strain ATCC BAA-1458 / RM4099 / 269.97): hldE, Bifunctional protein HldE (A7H2L7; by sequence model)
- Campylobacter jejuni subsp. jejuni serotype O:2 (strain ATCC 700819 / NCTC 11168): hldE, Bifunctional protein HldE (Q6TG09)
- Campylobacter jejuni subsp. jejuni serotype O:23/36 (strain 81-176): hldE, Bifunctional protein HldE (A1W0D6; by sequence model)
- Campylobacter jejuni subsp. jejuni serotype O:6 (strain 81116 / NCTC 11828): hldE, Bifunctional protein HldE (A8FMK8; by sequence model)
- Caulobacter sp. (strain K31): hldE, Bifunctional protein HldE (B0T663; by sequence model)
- Caulobacter vibrioides (strain ATCC 19089 / CIP 103742 / CB 15) (Caulobacter crescentus): hldE, Bifunctional protein HldE (Q9A2C5; by sequence model)
- Chromohalobacter israelensis (strain ATCC BAA-138 / DSM 3043 / CIP 106854 / NCIMB 13768 / 1H11) (Chromohalobacter salexigens): hldE, Bifunctional protein HldE (Q1R1M6; by sequence model)
- Citrifermentans bemidjiense (strain ATCC BAA-1014 / DSM 16622 / JCM 12645 / Bem) (Geobacter bemidjiensis): hldE, Bifunctional protein HldE (B5EEZ1; by sequence model)
- Citrobacter koseri (strain ATCC BAA-895 / CDC 4225-83 / SGSC4696): hldE, Bifunctional protein HldE (A8APT1; by sequence model)
- Coxiella burnetii (strain Dugway 5J108-111): hldE, Bifunctional protein HldE (A9KDJ2; by sequence model)
- Coxiella burnetii (strain RSA 331 / Henzerling II): hldE, Bifunctional protein HldE (A9N9S2; by sequence model)
- Coxiella burnetii (strain RSA 493 / Nine Mile phase I): hldE, Bifunctional protein HldE (Q83B60; by sequence model)
- Cronobacter sakazakii (strain ATCC BAA-894) (Enterobacter sakazakii): hldE, Bifunctional protein HldE (A7MP93; by sequence model)
- Desulfatibacillum aliphaticivorans: hldE, Bifunctional protein HldE (B8FB71; by sequence model)
- Dichelobacter nodosus (strain VCS1703A): hldE, Bifunctional protein HldE (A5EWS4; by sequence model)
- Ectopseudomonas mendocina (strain ymp) (Pseudomonas mendocina): hldE, Bifunctional protein HldE (A4XPU9; by sequence model)
- Edwardsiella ictaluri (strain 93-146): hldE, Bifunctional protein HldE (C5BHH2; by sequence model)
- Enterobacter sp. (strain 638): hldE, Bifunctional protein HldE (A4WEI4; by sequence model)
- Erwinia tasmaniensis (strain DSM 17950 / CFBP 7177 / CIP 109463 / NCPPB 4357 / Et1/99): hldE, Bifunctional protein HldE (B2VGJ9; by sequence model)
- Escherichia coli (strain 55989 / EAEC): hldE, Bifunctional protein HldE (B7LGY7; by sequence model)
- Escherichia coli (strain ATCC 8739 / DSM 1576 / NBRC 3972 / NCIMB 8545 / WDCM 00012 / Crooks): hldE, Bifunctional protein HldE (B1IRR4; by sequence model)
- Escherichia coli (strain K12 / DH10B): hldE, Bifunctional protein HldE (B1XG57; by sequence model)
- Escherichia coli (strain K12 / MC4100 / BW2952): hldE, Bifunctional protein HldE (C4ZQW9; by sequence model)
- Escherichia coli (strain SE11): hldE, Bifunctional protein HldE (B6I423; by sequence model)
- Escherichia coli (strain SMS-3-5 / SECEC): hldE, Bifunctional protein HldE (B1LF43; by sequence model)
- Escherichia coli (strain UTI89 / UPEC): hldE, Bifunctional protein HldE (Q1R6S9; by sequence model)
- Escherichia coli O127:H6 (strain E2348/69 / EPEC): hldE, Bifunctional protein HldE (B7UIW0; by sequence model)
- Escherichia coli O139:H28 (strain E24377A / ETEC): hldE, Bifunctional protein HldE (A7ZRT3; by sequence model)
- Escherichia coli O157:H7: hldE, Bifunctional protein HldE (Q7AAQ7; by sequence model)
- Escherichia coli O157:H7 (strain EC4115 / EHEC): hldE, Bifunctional protein HldE (B5YR91; by sequence model)
- Escherichia coli O17:K52:H18 (strain UMN026 / ExPEC): hldE, Bifunctional protein HldE (B7ND40; by sequence model)
- Escherichia coli O1:K1 / APEC: hldE, Bifunctional protein HldE (A1AFX4; by sequence model)
- Escherichia coli O45:K1 (strain S88 / ExPEC): hldE, Bifunctional protein HldE (B7MAC8; by sequence model)
- Escherichia coli O6:H1 (strain CFT073 / ATCC 700928 / UPEC): hldE, Bifunctional protein HldE (Q8FDH5; by sequence model)
- Escherichia coli O6:K15:H31 (strain 536 / UPEC): hldE, Bifunctional protein HldE (Q0TD55; by sequence model)
- Escherichia coli O7:K1 (strain IAI39 / ExPEC): hldE, Bifunctional protein HldE (B7NJR5; by sequence model)
- Escherichia coli O8 (strain IAI1): hldE, Bifunctional protein HldE (B7LZK1; by sequence model)
- Escherichia coli O81 (strain ED1a): hldE, Bifunctional protein HldE (B7N0K1; by sequence model)
- Escherichia coli O9:H4 (strain HS): hldE, Bifunctional protein HldE (A8A4K6; by sequence model)
- Escherichia fergusonii (strain ATCC 35469 / DSM 13698 / CCUG 18766 / IAM 14443 / JCM 21226 / LMG 7866 / NBRC 102419 / NCTC 12128 / CDC 0568-73): hldE, Bifunctional protein HldE (B7LQC9; by sequence model)
- Geobacter metallireducens (strain ATCC 53774 / DSM 7210 / GS-15): hldE, Bifunctional protein HldE (Q39X60; by sequence model)
- Geobacter sulfurreducens (strain ATCC 51573 / DSM 12127 / PCA): hldE, Bifunctional protein HldE (Q74BF6; by sequence model)
- Geotalea uraniireducens (strain Rf4) (Geobacter uraniireducens): hldE, Bifunctional protein HldE (A5G6F4; by sequence model)
- Gluconacetobacter diazotrophicus (strain ATCC 49037 / DSM 5601 / CCUG 37298 / CIP 103539 / LMG 7603 / PAl5): hldE, Bifunctional protein HldE (A9HDB1; by sequence model)
- Gluconobacter oxydans (strain 621H) (Gluconobacter suboxydans): hldE, Bifunctional protein HldE (Q5FS52; by sequence model)
- Granulibacter bethesdensis (strain ATCC BAA-1260 / CGDNIH1): hldE, Bifunctional protein HldE (Q0BUU1; by sequence model)
- Haemophilus ducreyi (strain 35000HP / ATCC 700724): hldE, Bifunctional protein HldE (Q7VM30; by sequence model)
- Haemophilus influenzae (strain 86-028NP): hldE, Bifunctional protein HldE (Q4QKN8; by sequence model)
- Haemophilus influenzae (strain ATCC 51907 / DSM 11121 / KW20 / Rd): hldE, Bifunctional protein HldE (O05074; by sequence model)
- Haemophilus influenzae (strain PittEE): hldE, Bifunctional protein HldE (A5UCC3; by sequence model)
- Haemophilus influenzae (strain PittGG): hldE, Bifunctional protein HldE (A5UEH8; by sequence model)
- Hahella chejuensis (strain KCTC 2396): hldE, Bifunctional protein HldE (Q2SN34; by sequence model)
- Halorhodospira halophila (strain DSM 244 / SL1) (Ectothiorhodospira halophila (strain DSM 244 / SL1)): hldE, Bifunctional protein HldE (A1WZB3; by sequence model)
- Helicobacter acinonychis (strain Sheeba): hldE, Bifunctional protein HldE (Q17WK1; by sequence model)
- Helicobacter hepaticus (strain ATCC 51449 / 3B1): hldE, Bifunctional protein HldE (Q7VFZ3; by sequence model)
- Helicobacter pylori (strain ATCC 700392 / 26695) (Campylobacter pylori): hldE, Bifunctional protein HldE (O25529; by sequence model)
- Helicobacter pylori (strain DSM 105292 / G27): hldE, Bifunctional protein HldE (B5Z7L8; by sequence model)
- Helicobacter pylori (strain HPAG1): hldE, Bifunctional protein HldE (Q1CT14; by sequence model)
- Helicobacter pylori (strain J99 / ATCC 700824) (Campylobacter pylori J99): hldE, Bifunctional protein HldE (Q9ZKZ0; by sequence model)
- Helicobacter pylori (strain P12): hldE, Bifunctional protein HldE (B6JM82; by sequence model)
- Helicobacter pylori (strain Shi470): hldE, Bifunctional protein HldE (B2USX2; by sequence model)
- Histophilus somni (strain 129Pt) (Haemophilus somnus): hldE, Bifunctional protein HldE (Q0I1X5; by sequence model)
- Hydrogenovibrio crunogenus (strain DSM 25203 / XCL-2) (Thiomicrospira crunogena): hldE, Bifunctional protein HldE (Q31IC2; by sequence model)
- Hyphomonas neptunium (strain ATCC 15444): hldE, Bifunctional protein HldE (Q0C190; by sequence model)
- Klebsiella pneumoniae subsp. pneumoniae (strain ATCC 700721 / MGH 78578): hldE, Bifunctional protein HldE (A6TE31; by sequence model)
- Klebsiella variicola (strain 342) (Klebsiella pneumoniae): hldE, Bifunctional protein HldE (B5XU40; by sequence model)
- Koribacter versatilis (strain Ellin345): hldE, Bifunctional protein HldE (Q1IJZ0; by sequence model)
- Magnetococcus marinus (strain ATCC BAA-1437 / JCM 17883 / MC-1): hldE, Bifunctional protein HldE (A0L7X0; by sequence model)
- Mannheimia succiniciproducens (strain KCTC 0769BP / MBEL55E): hldE, Bifunctional protein HldE (Q65T41; by sequence model)
- Marinobacter nauticus (strain ATCC 700491 / DSM 11845 / VT8) (Marinobacter aquaeolei): hldE, Bifunctional protein HldE (A1TYR4; by sequence model)
- Marinomonas sp. (strain MWYL1): hldE, Bifunctional protein HldE (A6W0Z9; by sequence model)
- Mesorhizobium japonicum (strain LMG 29417 / CECT 9101 / MAFF 303099) (Mesorhizobium loti (strain MAFF 303099)): hldE, Bifunctional protein HldE (Q98I54; by sequence model)
- Methylobacillus flagellatus (strain ATCC 51484 / DSM 6875 / VKM B-1610 / KT): hldE, Bifunctional protein HldE (Q1H3A0; by sequence model)
- Methylococcus capsulatus (strain ATCC 33009 / NCIMB 11132 / Bath): hldE, Bifunctional protein HldE (Q607M3; by sequence model)
- Nitratiruptor sp. (strain SB155-2): hldE, Bifunctional protein HldE (A6Q4Z6; by sequence model)
- Nitrobacter hamburgensis (strain DSM 10229 / NCIMB 13809 / X14): hldE, Bifunctional protein HldE (Q1QNS3; by sequence model)
- Nitrobacter winogradskyi (strain ATCC 25391 / DSM 10237 / CIP 104748 / NCIMB 11846 / Nb-255): hldE, Bifunctional protein HldE (Q3STQ8; by sequence model)
- Nitrosococcus oceani (strain ATCC 19707 / BCRC 17464 / JCM 30415 / NCIMB 11848 / C-107): hldE, Bifunctional protein HldE (Q3J7Y0; by sequence model)
- Paramagnetospirillum magneticum (strain ATCC 700264 / AMB-1) (Magnetospirillum magneticum): hldE, Bifunctional protein HldE (Q2W993; by sequence model)
- Parvibaculum lavamentivorans (strain DS-1 / DSM 13023 / NCIMB 13966): hldE, Bifunctional protein HldE (A7HUC7; by sequence model)
- Pasteurella multocida (strain Pm70): hldE, Bifunctional protein HldE (Q9CME6; by sequence model)
- Pectobacterium atrosepticum (strain SCRI 1043 / ATCC BAA-672) (Erwinia carotovora subsp. atroseptica): hldE, Bifunctional protein HldE (Q6D164; by sequence model)
- Pectobacterium carotovorum subsp. carotovorum (strain PC1): hldE, Bifunctional protein HldE (C6DDL3; by sequence model)
- Pelobacter propionicus (strain DSM 2379 / NBRC 103807 / OttBd1): hldE, Bifunctional protein HldE (A1AV12; by sequence model)
- Photobacterium profundum (strain SS9): hldE, Bifunctional protein HldE (Q6LUZ5; by sequence model)
- Photorhabdus laumondii subsp. laumondii (strain DSM 15139 / CIP 105565 / TT01) (Photorhabdus luminescens subsp. laumondii): hldE, Bifunctional protein HldE (Q7N0C3; by sequence model)
- Proteus mirabilis (strain HI4320): hldE, Bifunctional protein HldE (B4EW46; by sequence model)
- Pseudoalteromonas translucida (strain TAC 125): hldE, Bifunctional protein HldE (Q3IHX7; by sequence model)
- Pseudomonas aeruginosa (strain ATCC 15692 / DSM 22644 / CIP 104116 / JCM 14847 / LMG 12228 / 1C / PRS 101 / PAO1): hldE, Bifunctional protein HldE (Q9HUG9; by sequence model)
- Pseudomonas aeruginosa (strain LESB58): hldE, Bifunctional protein HldE (B7V388; by sequence model)
- Pseudomonas aeruginosa (strain UCBPP-PA14): hldE, Bifunctional protein HldE (Q02F21; by sequence model)
- Pseudomonas entomophila (strain DSM 28517 / CCUG 61470 / CECT 7985 / L48): hldE, Bifunctional protein HldE (Q1I411; by sequence model)
- Pseudomonas fluorescens (strain ATCC BAA-477 / NRRL B-23932 / Pf-5): hldE, Bifunctional protein HldE (Q4KJA9; by sequence model)
- Pseudomonas fluorescens (strain Pf0-1): hldE, Bifunctional protein HldE (Q3KJ28; by sequence model)
- Pseudomonas fluorescens (strain SBW25): hldE, Bifunctional protein HldE (C3KDB8; by sequence model)
- Pseudomonas paraeruginosa (strain DSM 24068 / PA7) (Pseudomonas aeruginosa (strain PA7)): hldE, Bifunctional protein HldE (A6VDB5; by sequence model)
- Pseudomonas putida (strain ATCC 47054 / DSM 6125 / CFBP 8728 / NCIMB 11950 / KT2440): hldE, Bifunctional protein HldE (Q88D93; by sequence model)
- Pseudomonas putida (strain ATCC 700007 / DSM 6899 / JCM 31910 / BCRC 17059 / LMG 24140 / F1): hldE, Bifunctional protein HldE (A5W9W6; by sequence model)
- Pseudomonas putida (strain GB-1): hldE, Bifunctional protein HldE (B0KL32; by sequence model)
- Pseudomonas putida (strain W619): hldE, Bifunctional protein HldE (B1J331; by sequence model)
- Pseudomonas savastanoi pv. phaseolicola (strain 1448A / Race 6) (Pseudomonas syringae pv. phaseolicola (strain 1448A / Race 6)): hldE, Bifunctional protein HldE (Q48P39; by sequence model)
- Pseudomonas syringae pv. syringae (strain B728a): hldE, Bifunctional protein HldE (Q4ZZ15; by sequence model)
- Pseudomonas syringae pv. tomato (strain ATCC BAA-871 / DC3000): hldE, Bifunctional protein HldE (Q87VF4; by sequence model)
- Psychromonas ingrahamii (strain DSM 17664 / CCUG 51855 / 37): hldE, Bifunctional protein HldE (A1SZY2; by sequence model)
- Rhodopseudomonas palustris (strain ATCC BAA-98 / CGA009): hldE, Bifunctional protein HldE (Q6N2R5; by sequence model)
- Rhodopseudomonas palustris (strain BisA53): hldE, Bifunctional protein HldE (Q07RN1; by sequence model)
- Rhodopseudomonas palustris (strain BisB18): hldE, Bifunctional protein HldE (Q219E2; by sequence model)
- Rhodopseudomonas palustris (strain BisB5): hldE, Bifunctional protein HldE (Q13AN7; by sequence model)
- Rhodopseudomonas palustris (strain HaA2): hldE, Bifunctional protein HldE (Q2IZP7; by sequence model)
- Rhodopseudomonas palustris (strain TIE-1): hldE, Bifunctional protein HldE (B3QJ47; by sequence model)
- Rhodospirillum rubrum (strain ATCC 11170 / ATH 1.1.1 / DSM 467 / LMG 4362 / NCIMB 8255 / S1): hldE, Bifunctional protein HldE (Q2RY67; by sequence model)
- Salmonella agona (strain SL483): hldE, Bifunctional protein HldE (B5F696; by sequence model)
- Salmonella arizonae (strain ATCC BAA-731 / CDC346-86 / RSK2980): hldE, Bifunctional protein HldE (A9MPW3; by sequence model)
- Salmonella choleraesuis (strain SC-B67): hldE, Bifunctional protein HldE (Q57JQ9; by sequence model)
- Salmonella dublin (strain CT_02021853): hldE, Bifunctional protein HldE (B5FHT5; by sequence model)
- Salmonella enteritidis PT4 (strain P125109): hldE, Bifunctional protein HldE (B5QZ36; by sequence model)
- Salmonella gallinarum (strain 287/91 / NCTC 13346): hldE, Bifunctional protein HldE (B5REF8; by sequence model)
- Salmonella heidelberg (strain SL476): hldE, Bifunctional protein HldE (B4TI51; by sequence model)
- Salmonella newport (strain SL254): hldE, Bifunctional protein HldE (B4T670; by sequence model)
- Salmonella paratyphi A (strain AKU_12601): hldE, Bifunctional protein HldE (B5BG11; by sequence model)
- Salmonella paratyphi A (strain ATCC 9150 / SARB42): hldE, Bifunctional protein HldE (Q5PC86; by sequence model)
- Salmonella paratyphi B (strain ATCC BAA-1250 / SPB7): hldE, Bifunctional protein HldE (A9N5X8; by sequence model)
- Salmonella paratyphi C (strain RKS4594): hldE, Bifunctional protein HldE (C0PYX3; by sequence model)
- Salmonella schwarzengrund (strain CVM19633): hldE, Bifunctional protein HldE (B4TVT4; by sequence model)
- Salmonella typhi: hldE, Bifunctional protein HldE (Q8XEW9; by sequence model)
- Salmonella typhimurium (strain LT2 / SGSC1412 / ATCC 700720): hldE, Bifunctional protein HldE (Q7CPR9)
- Serratia proteamaculans (strain 568): hldE, Bifunctional protein HldE (A8GJU3; by sequence model)
- Shewanella amazonensis (strain ATCC BAA-1098 / SB2B): hldE, Bifunctional protein HldE (A1S3I3; by sequence model)
- Shewanella baltica (strain OS155 / ATCC BAA-1091): hldE, Bifunctional protein HldE (A3D837; by sequence model)
- Shewanella baltica (strain OS185): hldE, Bifunctional protein HldE (A6WJS7; by sequence model)
- Shewanella baltica (strain OS195): hldE, Bifunctional protein HldE (A9L2P0; by sequence model)
- Shewanella baltica (strain OS223): hldE, Bifunctional protein HldE (B8EE43; by sequence model)
- Shewanella denitrificans (strain OS217 / ATCC BAA-1090 / DSM 15013): hldE, Bifunctional protein HldE (Q12RC7; by sequence model)
- Shewanella frigidimarina (strain NCIMB 400): hldE, Bifunctional protein HldE (Q07Y78; by sequence model)
- Shewanella halifaxensis (strain HAW-EB4): hldE, Bifunctional protein HldE (B0TTF2; by sequence model)
- Shewanella loihica (strain ATCC BAA-1088 / PV-4): hldE, Bifunctional protein HldE (A3QAN3; by sequence model)
- Shewanella oneidensis (strain ATCC 700550 / JCM 31522 / CIP 106686 / LMG 19005 / NCIMB 14063 / MR-1): hldE, Bifunctional protein HldE (Q8EAZ2; by sequence model)
- Shewanella pealeana (strain ATCC 700345 / ANG-SQ1): hldE, Bifunctional protein HldE (A8H086; by sequence model)
- Shewanella piezotolerans (strain WP3 / JCM 13877): hldE, Bifunctional protein HldE (B8CVJ1; by sequence model)
- Shewanella putrefaciens (strain CN-32 / ATCC BAA-453): hldE, Bifunctional protein HldE (A4Y9Z9; by sequence model)
- Shewanella sediminis (strain HAW-EB3): hldE, Bifunctional protein HldE (A8FZZ3; by sequence model)
- Shewanella sp. (strain ANA-3): hldE, Bifunctional protein HldE (A0KTG8; by sequence model)
- Shewanella sp. (strain MR-4): hldE, Bifunctional protein HldE (Q0HFL0; by sequence model)
- Shewanella sp. (strain MR-7): hldE, Bifunctional protein HldE (Q0HYC0; by sequence model)
- Shewanella sp. (strain W3-18-1): hldE, Bifunctional protein HldE (A1RGD1; by sequence model)
- Shigella boydii serotype 18 (strain CDC 3083-94 / BS512): hldE, Bifunctional protein HldE (B2U1F7; by sequence model)
- Shigella boydii serotype 4 (strain Sb227): hldE, Bifunctional protein HldE (Q31WY3; by sequence model)
- Shigella dysenteriae serotype 1 (strain Sd197): hldE, Bifunctional protein HldE (Q32BR2; by sequence model)
- Shigella flexneri: hldE, Bifunctional protein HldE (Q7UBI8; by sequence model)
- Shigella flexneri serotype 5b (strain 8401): hldE, Bifunctional protein HldE (Q0T0L1; by sequence model)
- Shigella sonnei (strain Ss046): hldE, Bifunctional protein HldE (Q3YXJ0; by sequence model)
- Sodalis glossinidius (strain morsitans): hldE, Bifunctional protein HldE (Q2NWD9; by sequence model)
- Streptomyces coelicolor (strain ATCC BAA-471 / A3(2) / M145): hldE, Bifunctional protein HldE (Q9Z5B5; by sequence model)
- Stutzerimonas stutzeri (strain A1501) (Pseudomonas stutzeri): hldE, Bifunctional protein HldE (A4VR47; by sequence model)
- Sulfurimonas denitrificans (strain ATCC 33889 / DSM 1251) (Thiomicrospira denitrificans (strain ATCC 33889 / DSM 1251)): hldE, Bifunctional protein HldE (Q30T22; by sequence model)
- Syntrophotalea carbinolica (strain DSM 2380 / NBRC 103641 / GraBd1) (Pelobacter carbinolicus): hldE, Bifunctional protein HldE (Q3A526; by sequence model)
- Trichlorobacter lovleyi (strain ATCC BAA-1151 / DSM 17278 / SZ) (Geobacter lovleyi): hldE, Bifunctional protein HldE (B3E5M9; by sequence model)
- Vibrio atlanticus (strain LGP32) (Vibrio splendidus (strain Mel32)): hldE, Bifunctional protein HldE (B7VIX1; by sequence model)
- Vibrio campbellii (strain ATCC BAA-1116): hldE, Bifunctional protein HldE (A7MWN3; by sequence model)
- Vibrio cholerae serotype O1 (strain ATCC 39541 / Classical Ogawa 395 / O395): hldE, Bifunctional protein HldE (A5F5J2; by sequence model)
- Vibrio cholerae serotype O1 (strain M66-2): hldE, Bifunctional protein HldE (C3LQY0; by sequence model)
- Vibrio parahaemolyticus serotype O3:K6 (strain RIMD 2210633): hldE, Bifunctional protein HldE (Q87SJ9; by sequence model)
- Vibrio vulnificus (strain CMCP6): hldE, Bifunctional protein HldE (Q8DEH7; by sequence model)
- Vibrio vulnificus (strain YJ016): hldE, Bifunctional protein HldE (Q7MNY3; by sequence model)
- Wolinella succinogenes (strain ATCC 29543 / DSM 1740 / CCUG 13145 / JCM 31913 / LMG 7466 / NCTC 11488 / FDC 602W) (Vibrio succinogenes): hldE, Bifunctional protein HldE (Q7M9U1; by sequence model)
- Yersinia enterocolitica serotype O:8 / biotype 1B (strain NCTC 13174 / 8081): hldE, Bifunctional protein HldE (A1JQV6; by sequence model)
- Yersinia pestis: hldE, Bifunctional protein HldE (Q8ZI60; by sequence model)
- Yersinia pestis (strain Pestoides F): hldE, Bifunctional protein HldE (A4THT9; by sequence model)
- Yersinia pestis bv. Antiqua (strain Angola): hldE, Bifunctional protein HldE (A9R7D5; by sequence model)
- Yersinia pestis bv. Antiqua (strain Antiqua): hldE, Bifunctional protein HldE (Q1C374; by sequence model)
- Yersinia pestis bv. Antiqua (strain Nepal516): hldE, Bifunctional protein HldE (Q1CMD4; by sequence model)
- Yersinia pseudotuberculosis serotype I (strain IP32953): hldE, Bifunctional protein HldE (Q665V3; by sequence model)
- Yersinia pseudotuberculosis serotype IB (strain PB1/+): hldE, Bifunctional protein HldE (B2K2H4; by sequence model)
- Yersinia pseudotuberculosis serotype O:1b (strain IP 31758): hldE, Bifunctional protein HldE (A7FE79; by sequence model)
- Yersinia pseudotuberculosis serotype O:3 (strain YPIII): hldE, Bifunctional protein HldE (B1JM26; by sequence model)

Literature: PMID:20050615, PMID:16030223
